# MntR regulon

Organism: Bacillus subtilis subsp. subtilis str. 168
Source: RegPrecise 3
Regulator type: Transcription factor
Regulation mode: repressor (activator)
Size: 5 genes in 2 operons
Method: comparative genomics reconstruction; positions are relative to the first gene's start codon

Regulated operons:
Operon mntH
  Site: TAATTTGCCTTAAGGAAACTCT at -60 (score 6)
  mntH (BSU04360): Manganese transport protein MntH
Operon mntA-mntB-mntC-mntD
  Site: AATTTTGCATGAGGGAAACTTT at -131 (score 5.7)
  mntA (BSU30770): Manganase ABC transporter (binding protein)
  mntB (BSU30760): Manganese ABC transporter (ATP-binding protein)
  mntC (BSU30750): Manganese ABC transporter (permease)
  mntD (BSU30740): Manganese ABC transporter (permease)

Biological process: Manganese homeostasis
Effector: Manganese ion, (Mn2+)
Regulator family: DtxR
Regulator locus tag: BSU24520
Regulog: MntR - Bacillales
